paclitaxel
Type: chemical
Organism: Homo sapiens
Identifier: CHEBI:45863

Targets:
1. paclitaxel (chemical) down-regulates the activity of TUBA4A by chemical inhibition. PMID 28298489
2. paclitaxel (chemical) down-regulates the activity of TUBB1 by chemical inhibition. PMID 28298489
3. paclitaxel (chemical) down-regulates the activity of Tubulin (protein family) by chemical inhibition. PMID 28298489